One subsystem of Published model iMA945, a genome-scale metabolic model of an organism that the file does not name: 1 reaction.
The model file names no subsystems; reactions are grouped by the subsystem or pathway that their identifiers have in BiGG, VMH, KEGG or MetaCyc, so a group may be only a fragment of its pathway.

- 5aizc + asp-L + atp → 25aics + adp + h + pi in the cytoplasm. phosphoribosylaminoimidazolesuccinocarboxamide synthase, no gene assigned.

Subsystem: Purine synthesis